SBML model, repository sybila/bn-ck-analysis: Yeast Apoptosis (part 2 of 2)

Publication: PMID 23233838

Programmed cell death (PCD) is an essential cellular mechanism that is evolutionary conserved, mediated through various pathways and acts by integrating different stimuli. Many diseases such as neurodegenerative diseases and cancers are found to be caused by, or associated with, regulations in the cell death pathways. Yeast Saccharomyces cerevisiae, is a unicellular eukaryotic organism that shares with human cells components and pathways of the PCD and is therefore used as a model organism. Boolean modeling is becoming promising approach to capture qualitative behavior and describe essential properties of such complex networks. Here we present large literature-based and to our knowledge first Boolean model that combines pathways leading to apoptosis (a type of PCD) in yeast. Analysis of the yeast model confirmed experimental findings of anti-apoptotic role of Bir1p and pro-apoptotic role of Stm1p and revealed activation of the stress protein kinase Hog proposing the maximal level of activation upon heat stress. In addition we extended the yeast model and created an in silico humanized yeast in which human pro- and anti-apoptotic regulators Bcl-2 family and Valosin-contain protein (VCP) are included in the model. We showed that accumulation of Bax in silico humanized yeast shows apoptotic markers and that VCP is essential target of Akt Signaling. The presented Boolean model provides comprehensive description of yeast apoptosis network behavior. Extended model of humanized yeast gives new insights of how complex human disease like neurodegeneration can initially be tested.

- MT-Frag: level 1 if S_14 = 1 and not (S_16 = 1) or S_48 = 1 or S_71 = 1 and not (S_39 = 1); otherwise 0
   inputs: MT-ALT (activates), DRE2_TAH18 (inhibits), MDV1 (activates), FIS1 (inhibits), H2O2 (activates)
   *FIS1 negatively regulates MT-Frag *DRE2_TAH18 negatively regulates MT-Frag *MT-ALT positively regulates MT-Frag *H2O2 positively regulates MT-Frag *MDV1 positively regulates MT-Frag
- RAS2: level 1 if S_12 = 1 or S_56 = 1; otherwise 0
   inputs: RedActinDyn (activates), TOR1 (activates)
   *RedActinDyn positively regulates RAS2 *TOR1 positively regulates RAS2 
- FVY10: level 1 if S_55 = 1; otherwise 0
   inputs: HK (activates)
   *Housekeeping positively regulates FVY10
- KAP123: level 1 if S_19 = 1; otherwise 0
   inputs: NUC1-MT (activates)
   *NUC1-MT positively regulates KAP123
- TOR1: level 1 if S_33 = 1; otherwise 0
   inputs: Stress (activates)
   *Stress positively regulates TOR1
- HOG1-Dep: level 1 if S_50 = 1; otherwise 0
   inputs: HOG1 (activates)
   *HOG1 positively regulates HOG1-Dep
- MDV1: level 1 if S_55 = 1; otherwise 0
   inputs: HK (activates)
   *Housekeeping positively regulates MDV1
- NDI1: level 1 if S_55 = 1; otherwise 0
   inputs: HK (activates)
   *Housekeeping positively regulates NDI1
- FIS1: level 1 if S_55 = 1; otherwise 0
   inputs: HK (activates)
   *Housekeeping positively regulates FIS1
- SOD1: level 1 if S_5 = 1; otherwise 0
   inputs: Heat (activates)
   *Heat positively regulates SOD1
- NUC1-MT: level 1 if S_71 = 1; otherwise 0
   inputs: H2O2 (activates)
   *H2O2 positively regulates NUC1-MT
- CDC48: level 1 if S_55 = 1; otherwise 0
   inputs: HK (activates)
   *Housekeeping positively regulates CDC48
- CytC-MT: level 1 if S_61 = 1 or S_26 = 1; otherwise 0
   inputs: AceticAcid (activates), MCD1-MT (activates)
   *Acetic Acid positively regulates CytC-MT *MCD1-MT positively regulates CytC-MT
- CytC-CYT: level 1 if S_20 = 1 or S_21 = 1; otherwise 0
   inputs: CytC-MT (activates), CDC48 (activates)
   *CDC48 positively regulates CytC-CYT CytC-MT positively regulates CytC-CYT
- Tat-D: level 1 if S_29 = 1; otherwise 0
   inputs: MG2 (activates)
   *MG2 positively regulates Tat-D
- RLM1: level 1 if S_50 = 1 or S_62 = 1; otherwise 0
   inputs: SLT2 (activates), HOG1 (activates)
   HOG1 and SLT2 independently activate RLM1 [1,2]
- STE20-CYT: level 1 if S_30 = 1; otherwise 0
   inputs: MAPK (activates)
   *MAPK positively regulates STE20-CYT
- MCD1-MT: level 1 if S_55 = 1; otherwise 0
   inputs: HK (activates)
   *Housekeeping positively regulates MCD1-MT
- STM1-CYT: level 1 if S_55 = 1; otherwise 0
   inputs: HK (activates)
   *Housekeeping positively regulates STM1-CYT
- PTP2: level 1 if S_24 = 1; otherwise 0
   inputs: RLM1 (activates)
   The PTP2 protein is positively regulated by RLM1 [1,2].
- MAPK: level 1 if S_18 = 1; otherwise 0
   inputs: Mating (activates)
   *Mating pheromone positively regulates MAPK
- STE20-NUC: level 1 if S_25 = 1; otherwise 0
   inputs: STE20-CYT (activates)
   *STE20-CYT positively regulates STE20-NUC
- PTP3: level 1 if S_13 = 1; otherwise 0
   inputs: HOG1-Dep (activates)
   *HOG1-Dep positively regulates PTP3
- CDC6: level 1 if S_58 = 1; otherwise 0
   inputs: Adozelesin (activates)
   *Adozelesin positively regulates CDC6
- MCD1-NUC: level 1 if S_54 = 1; otherwise 0
   inputs: ESP1 (activates)
   *ESP1 positively regulates MDC1-NUC
- SRO7: level 1 if S_55 = 1; otherwise 0
   inputs: HK (activates)
   *Housekeeping positively regulates SRO7
- POR1-2: level 1 if S_55 = 1; otherwise 0
   inputs: HK (activates)
   *Housekeeping positively regulates POR1-2
- PKA: level 1 if S_9 = 1 or S_5 = 1; otherwise 0
   inputs: RAS2 (activates), Heat (activates)
   Heat and RAS2 both independently positively regulate PKA [1,2,3].
- DRE2_TAH18: level 1 if S_55 = 1; otherwise 0
   inputs: HK (activates)
   *Housekeeping positively regulates DRE2_TAH18
- ROS-CYT: level 1 if S_45 = 1 or S_71 = 1 and not (S_44 = 1) or S_66 = 1 or S_20 = 1 or S_61 = 1 and not (S_44 = 1) or S_54 = 1 or S_56 = 1 or S_15 = 1 or S_17 = 1 or S_71 = 1 and not (S_46 = 1) or S_9 = 1; otherwise 0
   inputs: DesCyclinCCDK8 (activates), RedActinDyn (activates), SVF1 (inhibits), AceticAcid (activates), ESP1 (activates), H2O2 (activates), NDI1 (activates), RAS2 (activates), SOD1 (activates), CDC48 (activates), Salt (activates), EMC4 (inhibits)
   CDC48 , DesCyclinCCDK8 [3], ESP1 [6], RAS2 [2], and NDI1 independently positively regulate ROS-CYT [1]. ROS-CYT is negatively regulated by SVF1 in the presence of H2O2 or Acetic Acid [1,7]. ROS-CYT is negatively regulated by EMC4 when in the presenc
- AIF1-NUC: level 1 if S_60 = 1; otherwise 0
   inputs: AIF1-MT (activates)
   *AIF1-MT positively regulates AIF1-NUC
- MMI1: level 1 if S_55 = 1; otherwise 0
   inputs: HK (activates)
   *Housekeeping positively regulates MMI1 
- CAMP: level 1 if S_12 = 1 or S_2 = 1; otherwise 0
   inputs: AdenylateCyclase (activates), TOR1 (activates)
   *AdenylateCyclase positively regulates cAMP *TOR1 positively regulates cAMP
- SVF1: level 1 if S_55 = 1; otherwise 0
   inputs: HK (activates)
   *Housekeeping positively regulates SVF1
- EMC4: level 1 if S_55 = 1; otherwise 0
   inputs: HK (activates)
   *Housekeeping positively regulates EMC4
- SOD2: level 1 if S_55 = 1; otherwise 0
   inputs: HK (activates)
   *Housekeeping positively regulates SOD2
- MT-ALT: level 1 if S_9 = 1 or S_38 = 1 or S_7 = 1 or S_42 = 1; otherwise 0
   inputs: MT-Frag (activates), MMI1 (activates), RAS2 (activates), PKA (activates)
   *MMI1 positively regulates MT-ALT *MT-Frag positively regulates MT-ALT *PKA positively regulates MT-ALT *RAS2 positively regulates MT-ALT
- NMA111-NUC: level 1 if S_52 = 1; otherwise 0
   inputs: NMA111-CYT (activates)
   *NMA111-CYT positively regulates NMA111-NUC
- HOG1: level 1 if S_32 = 1 and not (S_28 = 1) or S_33 = 1 or S_28 = 1 and not (S_32 = 1) or not (S_32 = 1 or S_33 = 1 or S_28 = 1); otherwise 0
   inputs: PTP3 (dual effect), Stress (activates), PTP2 (dual effect)
   *PTP2 negatively regulates HOG1 *PTP3 negatively regulates HOG1 *Stress positively regulates HOG1
- H2B: level 1 if S_67 = 1 or S_41 = 1 or S_31 = 1 or S_59 = 1 or S_65 = 1; otherwise 0
   inputs: AIF1-NUC (activates), STE20-NUC (activates), RPD3 (activates), HOS3 (activates), NUC1-NUC (activates)
   *AIF1-NUC positively regulates H2B *HOS3 positively regulates H2B *NUC1-NUC positively regulates H2B *RPD3 positively regulates H2B  *STE20-NUC positively re
- NMA111-CYT: level 1 if S_5 = 1; otherwise 0
   inputs: Heat (activates)
   *Heat positively regulates NMA111-CYT
- Protosom: level 1 if S_34 = 1; otherwise 0
   inputs: CDC6 (activates)
   *CDC6 positively regulates Protosom complex
- ESP1: level 1 if S_71 = 1; otherwise 0
   inputs: H2O2 (activates)
   *H2O2 positively regulates ESP1
- DNA-Frag: level 1 if S_23 = 1 or not (S_23 = 1 or S_64 = 1); otherwise 0
   inputs: Tat-D (activates), STM1-NUC (inhibits)
   Tat-D activates DNA-frag [1,2]. STM1-NUC deactivates DNA-Fra [1,3].
- HOS3: level 1 if S_71 = 1; otherwise 0
   inputs: H2O2 (activates)
   *H2O2 positively regulates HOS3
- AIF1-MT: level 1 if S_55 = 1; otherwise 0
   inputs: HK (activates)
   *Housekeeping positively regulates AIF1-MT
- SLT2: level 1 if S_4 = 1 and (not (S_33 = 1) or not (S_28 = 1)) or S_28 = 1 and (not (S_33 = 1) or not (S_4 = 1)) or S_5 = 1 or S_24 = 1 or S_33 = 1 and (not (S_28 = 1) or not (S_4 = 1)) or not (S_24 = 1 or S_33 = 1 or S_5 = 1 or S_28 = 1 or S_4 = 1); otherwise 0
   inputs: RLM1 (activates), Stress (dual effect), Heat (activates), PTP2 (dual effect), SDP1 (dual effect)
   SLT2  protein is independently activated by Heat [1,2] and RLM1 [1,2]. PTP2, SDP1, and Stress all individually inhibit activation of SLT2 protein [1,2] PTP2, SDP1, and Stress are listed as positive regulators with certain conditions in order to get equivalent behavior to the original expression SLT2 =(!PTP2) OR (!SDP1) OR (!Stress) OR (Heat) OR (RLM1).
- BIR1: level 1 if not (S_49 = 1); otherwise 0
   inputs: NMA111-NUC (inhibits)
   *NMA111-NUC negatively regulates BIR1 [1,2]
- STM1-NUC: level 1 if S_27 = 1 and not (S_53 = 1); otherwise 0
   inputs: STM1-CYT (activates), Protosom (inhibits)
   *Protosom negatively regulates STM1-NUC in the presence of STM1-CYT
- NUC1-NUC: level 1 if S_11 = 1; otherwise 0
   inputs: KAP123 (activates)
   *KAP123 positively regulates NUC1-NUC
- DesCyclinCCDK8: level 1 if not (S_62 = 1); otherwise 0
   inputs: SLT2 (inhibits)
   *SLT2 negatively regulates DesCyclinCCDK8
- RPD3: level 1 if S_33 = 1; otherwise 0
   inputs: Stress (activates)
   *Stress positively regulates RPD3
- YCA1: level 1 if S_56 = 1 or S_73 = 1 or S_7 = 1 or S_45 = 1 and not (S_36 = 1) or S_40 = 1 or S_22 = 1; otherwise 0
   inputs: RedActinDyn (activates), MEC1 (activates), CytC-CYT (activates), MT-Frag (activates), ROS-CYT (activates), SRO7 (inhibits), Salt (activates)
   *CytC-CYT positively regulates YCA1
- ROS-MT: level 1 if S_15 = 1 and not (S_47 = 1); otherwise 0
   inputs: SOD2 (inhibits), NDI1 (activates)
   NDI1 positively regulates ROS-MT in the absence of SOD2 NDI1 positively regulates ROS-MT in the absence of SOD2
- SNO1: level 1 if S_55 = 1; otherwise 0
   inputs: HK (activates)
   *Housekeeping positively regulates SNO1
- MEC1: level 1 if S_70 = 1; otherwise 0
   inputs: AbnormalTelomer (activates)
   *Abnormal Telomerase positively regulates MEC1